1,2-alpha-glucosylglycerol phosphorylase
Rhea reaction RHEA:43060

Enzyme classification: EC 2.4.1.332, 1,2-alpha-glucosylglycerol phosphorylase
Equation: 2-O-(alpha-D-glucopyranosyl)glycerol + phosphate = beta-D-glucose 1-phosphate + glycerol
Left side:
- 2-O-(alpha-D-glucopyranosyl)glycerol [2-O-(α-D-glucopyranosyl)glycerol]: CHEBI:82766; formula C9H18O8, charge 0; SMILES OCC(CO)O[C@H]1O[C@H](CO)[C@@H](O)[C@H](O)[C@H]1O
- phosphate [hydrogenphosphate]: CHEBI:43474; formula HO4P, charge -2; SMILES O=P([O-])([O-])O
Right side:
- beta-D-glucose 1-phosphate [β-D-glucose 1-phosphate(2−)]: CHEBI:57684; formula C6H11O9P, charge -2; SMILES O=P([O-])([O-])O[C@@H]1O[C@H](CO)[C@@H](O)[C@H](O)[C@H]1O
- glycerol: CHEBI:17754; formula C3H8O3, charge 0; SMILES OCC(O)CO
Reaction SMILES (left to right): OCC(CO)O[C@H]1O[C@H](CO)[C@@H](O)[C@H](O)[C@H]1O.O=P([O-])([O-])O>>O=P([O-])([O-])O[C@@H]1O[C@H](CO)[C@@H](O)[C@H](O)[C@H]1O.OCC(O)CO
Status: approved, chemically balanced.
Cross-references: KEGG R11127; MetaCyc RXN-15619

Enzymes curated in Swiss-Prot (1 proteins, 1 organisms):
- Bacillus selenitireducens (strain ATCC 700615 / DSM 15326 / MLS10): Bsel_2816, 1,2-alpha-glucosylglycerol phosphorylase (D6XZ22; experimental; PMID:24466148, PMID:24828502)

Literature: PMID:24828502, PMID:24466148
